MNXR155281: CDP-choline: diacylglycerol choline phosphotransferase (18:0/20:5(5Z,8Z,11Z,14Z,17Z))

Reaction: 1,2-Diacyl-sn-glycerol(18:0/20:5(5Z,8Z,11Z,14Z,17Z)) (MNXM1091539) + CDP-choline (MNXM1103046) = Phosphatidylcholine(18:0/20:5(5Z,8Z,11Z,14Z,17Z)) (MNXM1093759) + CMP (MNXM1103302)
Not balanced or not checked.
Compounds:
- 1,2-Diacyl-sn-glycerol(18:0/20:5(5Z,8Z,11Z,14Z,17Z)) (MNXM1091539; biggM:12dgr180205n3)
- CDP-choline (MNXM1103046; chebi:58779), C14H25N4O11P2, charge -1, SMILES C[N+](C)(C)CCOP(=O)([O-])OP(=O)([O-])OC[C@H]1O[C@@H](N2C=CC(N)=NC2=O)[C@H](O)[C@@H]1O
- Phosphatidylcholine(18:0/20:5(5Z,8Z,11Z,14Z,17Z)) (MNXM1093759; biggM:pc180205n3)
- CMP (MNXM1103302; chebi:60377), C9H12N3O8P, charge -2, SMILES NC1=NC(=O)N([C@@H]2O[C@H](COP(=O)([O-])[O-])[C@@H](O)[C@H]2O)C=C1

The same reaction in each source database:
- BiGG CHOPT_STC_EPA_c (CDP-choline: diacylglycerol choline phosphotransferase (18:0/20:5(5Z,8Z,11Z,14Z,17Z))): CMP C9H12N3O8P + H+ + Phosphatidylcholine(18:0/20:5(5Z,8Z,11Z,14Z,17Z)) = CDPcholine C14H25N4O11P2 + 1,2-Diacyl-sn-glycerol(18:0/20:5(5Z,8Z,11Z,14Z,17Z))
